Misonidazole
Oryctolagus cuniculus, Comparative Toxicogenomics Database, MeSH D008920

Interactions in context:
- POR protein results in increased reduction of Misonidazole (PMID 3005827)
